mgf (ZFIN:ZDB-GENE-070117-676)
Organism: Danio rerio
Type: Gene Ontology causal activity model

Annotated activities:
- ZDB-GENE-070117-676 acts causally upstream of or within embryonic eye morphogenesis [mutant phenotype: PMID 17937808]